Oxidative Phosphorylation in Synechocystis sp. PCC 6803
Subsystem of iSynCJ816, a genome-scale metabolic model of Synechocystis sp. PCC 6803. It holds 9 reactions and 21 genes.
The model file names no subsystems; reactions are grouped by the subsystem or pathway that their identifiers have in BiGG, VMH, KEGG or MetaCyc, so a group may be only a fragment of its pathway.

reaction | equation | compartment | EC | gene rule | PMID
NDH2_syn: NADH dehydrogenase 2 (plastoquinone-8) (tilacoide) | H+ [cytosol] + Nicotinamide adenine dinucleotide - reduced [cytosol] + Plastoquinone [thylakoid] → Nicotinamide adenine dinucleotide [cytosol] + Plastoquinol [thylakoid] | several | - | SGL_RS17540 or SGL_RS08135 or SGL_RS08115 | -
ATPS4rpp_1: ATP synthase (four protons for one ATP) (periplasm) | 3 ADP C10H12N5O10P2 [cytosol] + 14 H+ [periplasm] + 3 Phosphate [cytosol] → 3 ATP C10H12N5O13P3 [cytosol] + 3 H2O [cytosol] + 11 H+ [cytosol] | several | - | SGL_RS02705 and SGL_RS02670 and SGL_RS02690 and SGL_RS02700 and atpE [SGL_RS02695] and SGL_RS02685 and SGL_RS02680 and atpA [SGL_RS02675] and atpD [SGL_RS09705] and SGL_RS09710 | -
SUCDu_syn: Succinate dehydrogenase (tilacoild) | Plastoquinone [thylakoid] + Succinate [cytosol] → Fumarate [cytosol] + Plastoquinol [thylakoid] | several | - | SGL_RS15205 and SGL_RS08045 and SGL_RS06730 | -
NADH5: NADH dehydrogenase (ubiquinone-8 ) | H+ + Nicotinamide adenine dinucleotide - reduced + Ubiquinone-8 → Nicotinamide adenine dinucleotide + Ubiquinol-8 | cytosol | - | SGL_RS08135 or SGL_RS08115 or SGL_RS17540 or SGL_RS02610 | -
TRDR: Thioredoxin reductase (NADPH) | H+ + Nicotinamide adenine dinucleotide phosphate - reduced + Oxidized thioredoxin → Nicotinamide adenine dinucleotide phosphate + Reduced thioredoxin | cytosol | 1.8.1.9, 1.6.4.5 | SGL_RS18325 | -
PPK2: Polyphosphate kinase | ATP C10H12N5O13P3 + Diphosphate ⇌ ADP C10H12N5O10P2 + Inorganic triphosphate | cytosol | - | ppk1 [SGL_RS15845] | -
PPK: Polyphosphate kinase | ATP C10H12N5O13P3 + Phosphate → ADP C10H12N5O10P2 + Diphosphate | cytosol | - | ppk1 [SGL_RS15845] | -
NADTRHD: NAD transhydrogenase | Nicotinamide adenine dinucleotide + Nicotinamide adenine dinucleotide phosphate - reduced → Nicotinamide adenine dinucleotide - reduced + Nicotinamide adenine dinucleotide phosphate | cytosol | 1.6.1.3, 1.6.1.2, 1.6.1.1 | pntA [SGL_RS06815] and SGL_RS06840 | -
SUCDi: Succinate dehydrogenase (irreversible) | Ubiquinone-8 + Succinate → Fumarate + Ubiquinol-8 | cytosol | - | SGL_RS06730 and SGL_RS15205 and SGL_RS08045 | -